Reaction: 5,10-methylenetetrahydrofolate:tRNA (uracil54-C5)-methyltransferase
KEGG reaction R12548

Equation:
5,10-Methylenetetrahydrofolate + tRNA containing uridine at position 54 + NADH + H+ <=> Tetrahydrofolate + tRNA containing ribothymidine at position 54 + NAD+

Compounds:
- NAD+ (C00003, C21H28N7O14P2)
- NADH (C00004, C21H29N7O14P2)
- H+ (C00080, H)
- Tetrahydrofolate (C00101, C19H23N7O6)
- 5,10-Methylenetetrahydrofolate (C00143, C20H23N7O6)
- tRNA containing uridine at position 54 (C01764, C9H13N2O9P(C5H8O6PR)n(C5H8O6PR)n)
- tRNA containing ribothymidine at position 54 (C03446, C10H15N2O9P(C5H8O6PR)n(C5H8O6PR)n)

Substrate-product pairs:
- Tetrahydrofolate / 5,10-Methylenetetrahydrofolate (RC00022)
- tRNA containing uridine at position 54 / tRNA containing ribothymidine at position 54 (RC00332)

Enzymes:
- methylenetetrahydrofolate---tRNA-(uracil54-C5)-methyltransferase [NAD(P)H-oxidizing] (EC 2.1.1.74)
